A mathematical model

Compartments: compartment (size 1)

Species
- cp: initial 0.00037; KEGG C00169; CHEBI:17672
- ca: initial 0.00037; KEGG C00438; CHEBI:15859
- dho: initial 0.00037; KEGG C00337; CHEBI:17025
- oro: initial 0.00037; KEGG C00295; CHEBI:16742
- omp: initial 0.00037; KEGG C01103; CHEBI:15842
- ump: initial 0.00037; KEGG C00105; CHEBI:16695
- udp: initial 0.002886; KEGG C00015; CHEBI:17659
- utp: initial 0.00666; KEGG C00075; CHEBI:15713
- ctp: initial 0.00037; KEGG C00063; CHEBI:17677

Reactions
1. r1: (nothing) => cp
   modifiers: utp (lowers the rate)
   rate = compartment * Function_for_r1(K_atp, K_bc, K_q, K_utp, atp, bc, compartment, glu, utp, vmax1)
   UniProt P07259 URA2, KEGG R00575
2. r2: cp <=> ca
   modifiers: utp (lowers the rate), cp
   rate = compartment * Function_for_r2(K_asp, K_m2, K_utp, asp, compartment, cp, utp, vmax2)
   KEGG R01397, UniProt P07259 URA2
3. r3: ca <=> dho
   modifier: ca
   rate = compartment * Function_for_r3(K_m3, ca, compartment, vmax3)
   KEGG R01993, UniProt P20051 URA4
4. r4: dho <=> oro
   modifier: dho
   rate = compartment * Function_for_r4(K_m4, compartment, dho, vmax4)
   KEGG R01866, UniProt P28272 URA1
5. r5: oro <=> omp
   modifier: oro
   rate = compartment * Function_for_r5(K_m5, compartment, oro, prpp, vmax5)
   UniProt P13298 URA5, KEGG R01870, UniProt P30402 URA10
6. r6: omp <=> ump
   modifier: omp
   rate = compartment * Function_for_r6(K_m6, compartment, omp, vmax6)
   UniProt P03962 URA3, KEGG R00965
7. r10: ump <=> udp
   modifier: ump
   rate = compartment * Function_for_r10(K_m10, compartment, ump, vmax10)
   KEGG R00158, UniProt P15700 URA6
8. r7: udp <=> utp
   modifier: udp
   rate = compartment * Function_for_r7(K_m7, compartment, udp, vmax7)
   UniProt P36010 YNK1, KEGG R00156
9. utp_degradation: utp => (nothing)
   modifier: utp
   rate = compartment * Function_for_utp_degradation(K_Mp, compartment, g_pyr, utp)
10. r8: utp <=> ctp
   modifier: utp
   rate = compartment * Function_for_r8(K_m8, compartment, utp, vmax8)
   KEGG R00573, UniProt P28274 URA7
11. ctp_degradation: ctp => (nothing)
   modifier: ctp
   rate = compartment * Function_for_ctp_degradation(K_Mp, compartment, ctp, g_pyr)
12. cp_dilution: cp => (nothing)
   modifier: cp
   rate = compartment * Function_for_cp_dilution(compartment, cp, d)
13. ca_dilution: ca => (nothing)
   modifier: ca
   rate = compartment * Function_for_ca_dilution(ca, compartment, d)
14. dho_dilution: dho => (nothing)
   modifier: dho
   rate = compartment * Function_for_dho_dilution(compartment, d, dho)
15. oro_dilution: oro => (nothing)
   modifier: oro
   rate = compartment * Function_for_oro_dilution(compartment, d, oro)
16. omp_dilution: omp => (nothing)
   modifier: omp
   rate = compartment * Function_for_omp_dilution(compartment, d, omp)
17. ump_dilution: ump => (nothing)
   modifier: ump
   rate = compartment * Function_for_ump_dilution(compartment, d, ump)
18. udp_dilution: udp => (nothing)
   modifier: udp
   rate = compartment * Function_for_udp_dilution(compartment, d, udp)
19. utp_dilution: utp => (nothing)
   modifier: utp
   rate = compartment * Function_for_utp_dilution(compartment, d, utp)
20. ctp_dilution: ctp => (nothing)
   modifier: ctp
   rate = compartment * Function_for_ctp_dilution(compartment, ctp, d)

Functions
- Function_for_r2(K_asp, K_m2, K_utp, asp, compartment, cp, utp, vmax2) = vmax2 * cp * asp / ((1 + utp / K_utp) * (K_m2 + cp) * (K_asp + asp)) / compartment
- Function_for_r1(K_atp, K_bc, K_q, K_utp, atp, bc, compartment, glu, utp, vmax1) = vmax1 * bc * glu * atp / ((1 + utp / K_utp) * (K_atp + atp) * (K_bc + bc) * (K_q + glu)) / compartment
- Function_for_r3(K_m3, ca, compartment, vmax3) = vmax3 * ca / (K_m3 + ca) / compartment
- Function_for_r4(K_m4, compartment, dho, vmax4) = vmax4 * dho / (K_m4 + dho) / compartment
- Function_for_r5(K_m5, compartment, oro, prpp, vmax5) = vmax5 * oro * prpp / (K_m5 + oro * prpp) / compartment
- Function_for_r6(K_m6, compartment, omp, vmax6) = vmax6 * omp / (K_m6 + omp) / compartment
- Function_for_r10(K_m10, compartment, ump, vmax10) = vmax10 * ump / (K_m10 + ump) / compartment
- Function_for_r7(K_m7, compartment, udp, vmax7) = vmax7 * udp / (K_m7 + udp) / compartment
- Function_for_utp_degradation(K_Mp, compartment, g_pyr, utp) = g_pyr * utp / (K_Mp + utp) / compartment
- Function_for_r8(K_m8, compartment, utp, vmax8) = vmax8 * utp / (K_m8 + utp) / compartment
- Function_for_ctp_degradation(K_Mp, compartment, ctp, g_pyr) = g_pyr * ctp / (K_Mp + ctp) / compartment
- Function_for_cp_dilution(compartment, cp, d) = d * cp / compartment
- Function_for_ca_dilution(ca, compartment, d) = d * ca / compartment
- Function_for_dho_dilution(compartment, d, dho) = d * dho / compartment
- Function_for_oro_dilution(compartment, d, oro) = d * oro / compartment
- Function_for_omp_dilution(compartment, d, omp) = d * omp / compartment
- Function_for_ump_dilution(compartment, d, ump) = d * ump / compartment
- Function_for_udp_dilution(compartment, d, udp) = d * udp / compartment
- Function_for_utp_dilution(compartment, d, utp) = d * utp / compartment
- Function_for_ctp_dilution(compartment, ctp, d) = d * ctp / compartment

Parameters
vmax1 = 3.61603; bc ([bc]) = 1.52264; glu ([glu]) = 0.546208; K_utp = 1.41386; K_q = 0.0578498; K_bc = 2.37167; vmax2 = 2.44591; asp ([asp]) = 0.0972545; atp ([atp]) = 0.15065; K_atp = 1.28941; K_m2 = 2.00489; vmax3 = 28.6613
K_m3 = 1.27179; vmax4 = 91.7803; K_m4 = 0.0160033; vmax5 = 5227.5; K_m5 = 0.0195216; prpp ([prpp]) = 0.181645; vmax6 = 34.9721; K_m6 = 20.3406; vmax10 = 6.55544; K_m10 = 0.0267841; vmax7 = 5.83104; K_m7 = 0.166383
g_pyr = 0.198306; K_Mp = 5.48714; vmax8 = 0.162944; K_m8 = 0.00435621; K_asp = 0.168309; d = 0.1

This is Hermansen2015 - denovo biosynthesis of pyrimidines in yeast (BioModels BIOMD0000000590).

Publication: PMID 26511837, doi:doi:10.1186/s12862-015-0515-x
Annotated as: KEGG rn00240

Hermansen2015 - denovo biosynthesis of pyrimidines in yeast
This model is described in the article:
Characterizing selective pressures on the pathway for de novo biosynthesis of pyrimidines in yeast.
Hermansen RA , Mannakee BK , Knecht W , Liberles DA , Gutenkunst RN
BMC Evolutionary Biology. 2015, 15:232
Abstract:
Selection on proteins is typically measured with the assumption that each protein acts independently. However, selection more likely acts at higher levels of biological organization, requiring an integrative view of protein function. Here, we built a kinetic model for de novo pyrimidine biosynthesis in the yeast Saccharomyces cerevisiae to relate pathway function to selective pressures on individual protein-encoding genes.Gene families across yeast were constructed for each member of the pathway and the ratio of nonsynonymous to synonymous nucleotide substitution rates (dN/dS) was estimated for each enzyme from S. cerevisiae and closely related species. We found a positive relationship between the influence that each enzyme has on pathway function and its selective constraint.We expect this trend to be locally present for enzymes that have pathway control, but over longer evolutionary timescales we expect that mutation-selection balance may change the enzymes that have pathway control.